Reaction: adenosine 3',5'-bisphosphate (MNXM1103458) + p-cresol sulfate (MNXM1371314) = 3'-phosphoadenylyl sulfate (MNXM1104555) + 4-methylphenol (MNXM828)
Mass and charge balanced.
Compounds:
- adenosine 3',5'-bisphosphate (MNXM1103458; chebi:58343), C10H11N5O10P2, charge -4, SMILES NC1=NC=NC2=C1N=CN2[C@@H]1O[C@H](COP(=O)([O-])[O-])[C@@H](OP(=O)([O-])[O-])[C@H]1O
- p-cresol sulfate (MNXM1371314; chebi:82914), C7H8O4S, charge 0, SMILES CC1=CC=C(OS(=O)(=O)O)C=C1
- 3'-phosphoadenylyl sulfate (MNXM1104555; chebi:58339), C10H11N5O13P2S, charge -4, SMILES NC1=NC=NC2=C1N=CN2[C@@H]1O[C@H](COP(=O)([O-])OS(=O)(=O)[O-])[C@@H](OP(=O)([O-])[O-])[C@H]1O
- 4-methylphenol (MNXM828; chebi:17847), C7H8O, charge 0, SMILES CC1=CC=C(O)C=C1

The same reaction in each source database:
- BiGG: Adenosine 3',5'-bisphosphate + P-Cresol Sulfate = 3'-Phosphoadenylyl sulfate + P-Cresol
- MetaCyc: 3'-phosphoadenylyl-sulfate + 4-methylphenol => adenosine 3',5'-bisphosphate + 4-methylphenyl sulfate + H+
- SABIO-RK: 3'-Phosphoadenylyl sulfate + 4-Cresol = Adenosine 3',5'-bisphosphate + p-Cresyl sulfate
- ModelSEED: 3-phosphoadenylylsulfate + p-Cresol = Adenosine 3-5-bisphosphate + H+ + 4-methylphenyl sulfate
- VMH: Phosphoadenosine phosphosulfate + p-Cresol => adenosine 3,5-bismonophosphate(4-) + p-Cresol sulfate

Names: P-Cresol Sulfate Formation from P-Cresol; aryl sulfotransferase; amine sulfotransferase
EC numbers: 2.8.2.1 (aryl sulfotransferase); 2.8.2.3 (amine sulfotransferase)
Source identifiers: BiGG PCSF, MetaCyc RXN-15588, SABIO-RK 8115, ModelSEED rxn45610, VMH PCSF
MetaNetX MNXR189299
